Caption: Proposed metabolic pathway of etamicastat in humans after a single oral dose of [14C]-etamicastat. The structure of metabolites was characterized by mass spectrometry
Paper: Human disposition, metabolism and excretion of etamicastat, a reversible, peripherally selective dopamine β-hydroxylase inhibitor. Ana I Loureiro, et al. Br J Clin Pharmacol. 2014 Jun;77(6):1017-1026. PMC4093927, Figure 1
Pathway figure: Proposed metabolic pathway of etamicastat in humans after a single oral dose of [14C]-etamicastat
